Organism: Bos taurus
Type: enzyme
General function: Translation, ribosomal structure and biogenesis
Specific function: mRNA-binding protein involved in translation elongation. Has an important function at the level of mRNA turnover, probably acting downstream of decapping. Involved in actin dynamics and cell cycle progression, mRNA decay and probably in a pathway involved in stress response and maintenance of cell wall integrity. With syntenin SDCBP, functions as a regulator of p53/TP53 and p53/TP53-dependent apoptosis. Regulates also TNF-alpha-mediated apoptosis. Mediates effects of polyamines on neuronal process extension and survival. May play an important role in brain development and function, and in skeletal muscle stem cell differentiation (By similarity).

Associated metabolites
Hypusine

Protein: Eukaryotic translation initiation factor 5A-1 (gene EIF5A, UniProt Q6EWQ7, BMDBP02687)